MNXR183994: reaction in the MetaNetX namespace

Reaction: a [pre-mRNA]-3'-adenosine-2',3'-cyclophosphate + H2O = a [pre-mRNA]-3'-adenosine-3'-phosphate
Not balanced or not checked.
Compounds:
- a [pre-mRNA]-3'-adenosine-2',3'-cyclophosphate (MNXM744003; metacycM:Pre-mRNA-3-Adenosine-23-Cyclophosphate), C10H10N5O9P2*, charge -2, SMILES [*]OP(=O)([O-])OC[C@H]1O[C@@H](N2C=NC3=C(N)N=CN=C32)[C@@H]2OP(=O)([O-])O[C@@H]21
- H2O (WATER; mnx:WATER), H2O, charge 0, SMILES [H]O[H]
- a [pre-mRNA]-3'-adenosine-3'-phosphate (MNXM744004; metacycM:Pre-mRNA-3prime-Adenosine-3prime-P), C10H11N5O10P2*, charge -3, SMILES [*]OP(=O)([O-])OC[C@H]1O[C@@H](N2C=NC3=C(N)N=CN=C32)[C@H](O)[C@@H]1OP(=O)([O-])[O-]

The same reaction in each source database:
- MetaCyc RXN-19931: an [RNA]-3'-adenosine-2',3'-cyclophosphate + H2O => an [RNA]-3'-adenosine-3'-phosphate + H+
- MetaCyc RXN-20033: a [28S-rRNA]-3'-adenosine-2',3'-cyclophosphate + H2O => a [28S-rRNA]-3'-adenosine-3'-phosphate + H+
- MetaCyc RXN-20035: a [pre-mRNA]-3'-adenosine-2',3'-cyclophosphate + H2O => a [pre-mRNA]-3'-adenosine-3'-phosphate + H+
- ModelSEED rxn41345: H2O + RNA-3-Adenosine-23-Cyclophosphate = H+ + RNA-3prime-Adenosine-3prime-P
